Erguler2013 - Unfolded protein stress response (BioModels BIOMD0000000446)

Organism: cellular organisms
Publication: PMID 23433609
Annotated as: GO:0030968

Erguler2013 - Unfolded protein stress response
The model investigates the mechanism by which UPR (unfolded protein response) outcome switches between survival and death.
This model is described in the article:
A mathematical model of the unfolded protein stress response reveals the decision mechanism for recovery, adaptation and apoptosis.
Erguler K, Pieri M, Deltas C.
BMC Syst Biol. 2013 Feb 21;7(1):16.
Abstract:
BACKGROUND: The unfolded protein response (UPR) is a major signalling cascade acting in the quality control ofprotein folding in the endoplasmic reticulum (ER). The cascade is known to play an accessory rolein a range of genetic and environmental disorders including neurodegenerative and cardiovasculardiseases, diabetes and kidney diseases. The three major receptors of the ER stress involved withthe UPR, i.e. IRE1a, PERK and ATF6, signal through a complex web of pathways to convey anappropriate response. The emerging behaviour ranges from adaptive to maladaptive depending on theseverity of unfolded protein accumulation in the ER; however, the decision mechanism for the switchand its timing have so far been poorly understood.
RESULTS:
Here, we propose a mechanism by which the UPR outcome switches between survival and death.We compose a mathematical model integrating the three signalling branches, and perform a comprehensivebifurcation analysis to investigate possible responses to stimuli. The analysis reveals threedistinct states of behaviour, low, high and intermediate activity, associated with stress adaptation, tolerance,and the initiation of apoptosis. The decision to adapt or destruct can, therefore, be understoodas a dynamic process where the balance between the stress and the folding capacity of the ER playsa pivotal role in managing the delivery of the most appropriate response. The model demonstratesfor the first time that the UPR is capable of generating oscillations in translation attenuation and theapoptotic signals, and this is supplemented with a Bayesian sensitivity analysis identifying a set ofparameters controlling this behaviour.
CONCLUSIONS:
This work contributes largely to the understanding of one of the most ubiquitous signalling pathwaysinvolved in protein folding quality control in the metazoan ER. The insights gained have direct consequenceson the management of many UPR-related diseases, revealing, in addition, an extended listof candidate disease modifiers. Demonstration of stress adaptation sheds light to how preconditioningmight be beneficial in manifesting the UPR outcome to prevent untimely apoptosis, and paves the wayto novel approaches for the treatment of many UPR-related conditions.
In the paper, PERKA refers to the amount of phosphorylated PERK monomer. However, it refers to the active complex in the model. The complex with the model parameterization is formed of 4 monomers (n=4). So, the value of PERKA should be multiplied by 4, in order to generate the figures in the paper (eg. Figure 12).
An additional parameter (tmr=10)) is used in the model. This parameter is not mentioned in the paper. The model values of kf(=10) and kr(=1) are not consistent with that of the paper (kf=100, kr=10, in the paper). However, this is corrected by the introduction of "tmr" in the model, which is multiplied with kf and kr to get the resulting values.
The term "tmr" was missing in the kinetic laws of the reactions reu7 and reu8, in the original model. This has been corrected as per the author's request.

Compartments: ERlumen (size 1); cytoplasm (size 1); Golgi (size 1); mitochondria (size 1)

Species
- UFPT: in ERlumen; initial 0
- BiUFP: in ERlumen; initial 0
- BiRE1: in ERlumen; initial 0
- BiATF: in ERlumen; initial 0
- BiPER: in ERlumen; initial 0
- IRE1A: in ERlumen; initial 0
- PERKA: in ERlumen; initial 0
- mXbp1u: in cytoplasm; initial 0
- mXbp1s: in cytoplasm; initial 0
- Xbp1s: in cytoplasm; initial 0; UniProt P17861 XBP1
- mBiPT: in cytoplasm; initial 0
- BiPT: in ERlumen; initial 0
- ATF6T: in ERlumen; initial 0
- ATF6GB: in Golgi; initial 0
- ATF6p50: in cytoplasm; initial 0
- mWFS1: in cytoplasm; initial 0
- WFS1: in ERlumen; initial 0; UniProt O76024 WFS1
- ATF4: in cytoplasm; initial 0; UniProt P18848 ATF4
- mCHOP: in cytoplasm; initial 0
- CHOP: in cytoplasm; initial 0; UniProt P35638 DDIT3
- mGADD34: in cytoplasm; initial 0
- GADD34: in cytoplasm; initial 0; UniProt O75807 PPP1R15A
- BCL2T: in mitochondria; initial 0
- BAXmT: in mitochondria; initial 0
- BH3T: in cytoplasm; initial 0
- BAXmBCL2: in mitochondria; initial 0
- BH3BCL2: in mitochondria; initial 0

Reactions
1. re2: (nothing) => UFPT
   rate = ktrUFP * mUFPT * {eIF2a / eIF2aT if extATT = 1; otherwise 1}
2. re3: UFPT => (nothing)
   modifier: UFPT
   rate = kdUFP * UFPT
3. re4: UFPT => (nothing)
   modifiers: BiUFP, UFPT
   rate = kbu * BiUFP * UFPT
4. reu1: (nothing) => BiUFP
   rate = tmr * kf * BiP * UFP
5. reu2: BiUFP => (nothing)
   modifier: BiUFP
   rate = tmr * kr * BiUFP
6. reu3: (nothing) => BiRE1
   rate = tmr * kf * BiP * IRE1
7. reu4: BiRE1 => (nothing)
   modifier: BiRE1
   rate = tmr * kr * BiRE1
8. reu5: (nothing) => BiATF
   rate = tmr * kf * BiP * ATF6
9. reu6: BiATF => (nothing)
   modifier: BiATF
   rate = tmr * kr * BiATF
10. reu7: (nothing) => BiPER
   rate = tmr * kf * BiP * PERK
11. reu8: BiPER => (nothing)
   modifier: BiPER
   rate = kr * tmr * BiPER
12. reu9: (nothing) => IRE1A
   rate = tmr * kff * IRE1^n
13. reu10: IRE1A => (nothing)
   modifier: IRE1A
   rate = tmr * kr * IRE1A
14. reu11: (nothing) => PERKA
   rate = tmr * kff * {UFP if switch = 1; otherwise 1} * PERK^n
15. reu12: PERKA => (nothing)
   modifier: PERKA
   rate = tmr * kr * PERKA / (1 + extPERK * UFP)
16. re5: (nothing) => ATF6T
   rate = ktrATF6 * mATF6T
17. re6: ATF6T => (nothing)
   modifier: ATF6T
   rate = kdATF6 * ATF6T
18. re8: ATF6T => ATF6GB
   rate = ktrans * ATF6
19. rew1: ATF6T => (nothing)
   modifiers: WFS1 (raises the rate), ATF6T
   rate = kdeAW * WFS1 * ATF6T
20. re9: ATF6GB => (nothing)
   modifier: ATF6GB
   rate = kdATF6GB * ATF6GB
21. re10: ATF6GB => ATF6p50
   modifier: ATF6GB
   rate = kcleave * ATF6GB
22. re11: ATF6p50 => (nothing)
   modifier: ATF6p50
   rate = kdATF6p50 * ATF6p50
23. rew2: (nothing) => mWFS1
   modifiers: ATF6p50 (raises the rate)
   rate = trcWFS * ATF6p50 / (krcWFS + ATF6p50)
24. rew3: mWFS1 => (nothing)
   modifier: mWFS1
   rate = kdmWFS * mWFS1
25. rew4: (nothing) => WFS1
   modifiers: mWFS1 (raises the rate)
   rate = ktrWFS * mWFS1
26. rew5: WFS1 => (nothing)
   modifier: WFS1
   rate = kdWFS * WFS1
27. re12: (nothing) => mXbp1u
   modifiers: ATF6p50 (raises the rate)
   rate = trcXU * (basalXBP + kmAtfsXBP * ATF6p50) / (krcXU + basalXBP + kmAtfsXBP * ATF6p50)
28. re13: mXbp1u => (nothing)
   modifier: mXbp1u
   rate = kdmXU * mXbp1u
29. re14: mXbp1u => mXbp1s
   rate = spliceRate
30. re15: mXbp1s => (nothing)
   modifier: mXbp1s
   rate = kdmXS * mXbp1s
31. re16: (nothing) => Xbp1s
   modifiers: mXbp1s (raises the rate)
   rate = ktrXS * mXbp1s
32. re17: Xbp1s => (nothing)
   modifier: Xbp1s
   rate = kdXS * Xbp1s
33. re18: (nothing) => mBiPT
   modifiers: Xbp1s (raises the rate), ATF6p50 (raises the rate)
   rate = trcBiP * (basalBiP + kmXbp * Xbp1s + kmAtfsBiP * ATF6p50) / (krcBiP + basalBiP + kmXbp * Xbp1s + kmAtfsBiP * ATF6p50)
34. re19: mBiPT => (nothing)
   modifier: mBiPT
   rate = kdmBiP * mBiPT
35. re20: (nothing) => BiPT
   modifiers: mBiPT (raises the rate)
   rate = ktrBiP * mBiPT
36. re21: BiPT => (nothing)
   modifier: BiPT
   rate = kdBiP * BiPT
37. re23: (nothing) => ATF4
   rate = ktrATF4 * mATF4 / (1 + (eIF2a / kATF4)^nh)
38. re24: ATF4 => (nothing)
   modifier: ATF4
   rate = kdATF4 * ATF4
39. re25: (nothing) => mCHOP
   modifiers: ATF4 (raises the rate), ATF6p50 (raises the rate)
   rate = trcCHOP * (kmAtff * ATF4 + kmAtfs * ATF6p50) / (krcCHOP + kmAtff * ATF4 + kmAtfs * ATF6p50)
40. re26: mCHOP => (nothing)
   modifier: mCHOP
   rate = kdmCHOP * mCHOP
41. re27: (nothing) => CHOP
   modifiers: mCHOP (raises the rate)
   rate = ktrCHOP * mCHOP
42. re28: CHOP => (nothing)
   modifier: CHOP
   rate = kdCHOP * CHOP
43. re29: (nothing) => mGADD34
   modifiers: CHOP (raises the rate)
   rate = trcGADD34 * kmChop * CHOP / (krcGADD34 + kmChop * CHOP)
44. re30: mGADD34 => (nothing)
   modifier: mGADD34
   rate = kdmGADD34 * mGADD34
45. re31: (nothing) => GADD34
   modifiers: mGADD34 (raises the rate)
   rate = ktrGADD34 * mGADD34
46. re32: GADD34 => (nothing)
   modifier: GADD34
   rate = kdGADD34 * GADD34
47. rea1: (nothing) => BCL2T
   modifiers: CHOP (lowers the rate)
   rate = kfbc / (1 + kmbc * CHOP)
48. rea2: BCL2T => (nothing)
   modifier: BCL2T
   rate = kdbc * BCL2T
49. rea3: (nothing) => BAXmT
   rate = kfx * BAXT
50. rea4: (nothing) => BAXmT
   rate = kfxp * BH3 * BAXT
51. rea5: BAXmT => (nothing)
   modifier: BAXmT
   rate = kfx * BAXmT
52. rea6: BAXmT => (nothing)
   modifier: BAXmT
   rate = kfxp * BH3 * BAXmT
53. rea7: BAXmT => (nothing)
   modifier: BAXmT
   rate = kbx * BAXmT
54. rea8: (nothing) => BH3T
   rate = ks3
55. rea9: (nothing) => BH3T
   modifiers: CHOP (raises the rate)
   rate = ks3p * kstr * CHOP
56. rea10: BH3T => (nothing)
   modifier: BH3T
   rate = kd3 * BH3T
57. rea11: (nothing) => BAXmBCL2
   rate = kasx * BAXm * BCL2
58. rea12: BAXmBCL2 => (nothing)
   modifier: BAXmBCL2
   rate = kdsx * BAXmBCL2
59. rea13: BAXmBCL2 => (nothing)
   modifier: BAXmBCL2
   rate = kbx * BAXmBCL2
60. rea14: (nothing) => BH3BCL2
   rate = kas3 * BH3 * BCL2
61. rea15: BH3BCL2 => (nothing)
   modifier: BH3BCL2
   rate = kds3 * BH3BCL2
62. rea16: BH3BCL2 => (nothing)
   modifier: BH3BCL2
   rate = kd3 * BH3BCL2

Rules and equations
- UFP = UFPT - BiUFP
- BiP = BiPT - BiRE1 - BiATF - BiPER - BiUFP
- IRE1 = IRE1T - BiRE1 - n * IRE1A
- PERK = PERKT - BiPER - n * PERKA
- ATF6 = ATF6T - BiATF
- spliceRate = EMM(mXbp1u, 0.5 * n * IRE1A, krcSplice, ksplice)
- eIF2a = eIF2aT * fGK(kphos * 0.5 * n * PERKA, kdephos * (GADD34 + CReP), J / eIF2aT, K / eIF2aT)
- BCL2 = BCL2T - BH3BCL2 - BAXmBCL2
- BH3 = BH3T - BH3BCL2
- BAXm = BAXmT - BAXmBCL2
- mUFPT = 13

Functions
- EMM(St, Et, Km, kcat) = 0.5 * kcat * (St + Et + Km - sqrt((St + Et + Km)^2 - 4 * St * Et))
- Gamma(v, u, J, K) = v - u + v * J + u * K
- fGK(v, u, J, K) = {0 if v = 0 and u = 0; otherwise 2 * u * K / (Gamma(v, u, J, K) + sqrt(Gamma(v, u, J, K)^2 - 4 * (v - u) * u * K))}

Parameters
tmr = 10; IRE1T = 1 acu; PERKT = 1 acu; eIF2aT = 1 acu; CReP = 0.1 acu; kf = 10 aru2 = acu^-1.atu^-1; kr = 1 aru1 = atu^-1; n = 4; nh = 2; extATT = 0; extPERK = 0 acu1 = acu^-1; basalXBP = 1 acu
basalBiP = 1 acu; krcXU = 5 acu; krcBiP = 5 acu; krcWFS = 1 acu; krcCHOP = 1 acu; krcGADD34 = 1 acu; kmXbp = 10; kmAtfsXBP = 10; kmAtfsBiP = 1; kmAtff = 0.05; kmChop = 0.05; kmAtfs = 0.1
ksplice = 10 aru1 = atu^-1; krcSplice = 1 acu; trcXU = 1 aru = acu.atu^-1; trcBiP = 1 aru = acu.atu^-1; trcWFS = 1 aru = acu.atu^-1; trcCHOP = 1 aru = acu.atu^-1; trcGADD34 = 1 aru = acu.atu^-1; ktrUFP = 1 aru1 = atu^-1; ktrXS = 1 aru1 = atu^-1; ktrBiP = 1 aru1 = atu^-1; ktrATF6 = 1 aru1 = atu^-1; ktrWFS = 1 aru1 = atu^-1
ktrATF4 = 1 aru1 = atu^-1; ktrCHOP = 1 aru1 = atu^-1; ktrGADD34 = 1 aru1 = atu^-1; kdmXU = 1 aru1 = atu^-1; kdmXS = 1 aru1 = atu^-1; kdmBiP = 1 aru1 = atu^-1; kdmWFS = 1 aru1 = atu^-1; kdmCHOP = 1 aru1 = atu^-1; kdmGADD34 = 1 aru1 = atu^-1; kdUFP = 0.1 aru1 = atu^-1; kdXS = 0.1 aru1 = atu^-1; kdBiP = 0.01 aru1 = atu^-1
kdATF6 = 0.1 aru1 = atu^-1; kdATF6GB = 0.1 aru1 = atu^-1; kdATF6p50 = 0.1 aru1 = atu^-1; kdWFS = 0.1 aru1 = atu^-1; kdATF4 = 0.1 aru1 = atu^-1; kdCHOP = 0.1 aru1 = atu^-1; kdGADD34 = 0.1 aru1 = atu^-1; mATF6T = 5 acu; mATF4 = 1 acu; ktrans = 1 aru1 = atu^-1; kcleave = 10 aru1 = atu^-1; kphos = 5 aru1 = atu^-1
kdephos = 0.5 aru1 = atu^-1; kdeAW = 1 aru2 = acu^-1.atu^-1; kbu = 0 aru2 = acu^-1.atu^-1; switch = 0; kATF4 = 0.1 acu; J = 0.001 acu; K = 0.001 acu; kfbc = 10 aru = acu.atu^-1; kdbc = 0.1 aru1 = atu^-1; kmbc = 0.03 acu1 = acu^-1; kstr = 0.2; BAXT = 100 acu
kfx = 1 aru1 = atu^-1; kfxp = 3 aru2 = acu^-1.atu^-1; kbx = 2 aru1 = atu^-1; kasx = 90 aru2 = acu^-1.atu^-1; kdsx = 0.05 aru1 = atu^-1; ks3 = 0.1 aru = acu.atu^-1; ks3p = 0.6 aru1 = atu^-1; kd3 = 0.01 aru1 = atu^-1; kas3 = 10 aru2 = acu^-1.atu^-1; kds3 = 0.01 aru1 = atu^-1; kff = 10 aru3 = acu^-3.atu^-1